POU6F2 (POU class 6 homeobox 2)
Homo sapiens, OmniPath curated transcription factor targets

Targets, with the resources that list them (1):
- CDKN2A (cyclin dependent kinase inhibitor 2A): CollecTRI, DoRothEA, HTRI, HTRIdb; PMID 19340300
